Organism: Salmonella arizonae (strain ATCC BAA-731 / CDC346-86 / RSK2980)

Sub-pathway: AMP from IMP
Step 1 of 2: Adenylosuccinate synthetase, gene purA (SARI_03265), UniProt A9MFN5, EC 6.3.4.4
  IMP + L-aspartate + GTP = N(6)-(1,2-dicarboxyethyl)-AMP + GDP + phosphate + 2 H(+) [RHEA:15753]
  Cofactors: Mg(2+)
  Location: Cytoplasm
  Evidence for the pathway: by sequence model

Pathway: AMP biosynthesis via de novo pathway (purine metabolism) in Salmonella arizonae (strain ATCC BAA-731 / CDC346-86 / RSK2980).
